Increased, Viral susceptibility leads to impaired, Development
Key event relationship 571, AOP-Wiki
Upstream event: Increased, Viral susceptibility
Downstream event: impaired, Development

Part of:
- Suppression of immune system contributes to impaired development and leads to colony loss/failure (AOP 84)